Biosynthesis of secondary metabolites (SABIO-RK pathway) (part 1 of 7)

1. ATP + Glycine + 5-Phospho-beta-D-ribosylamine <-> ADP + Phosphate + 5'-Phosphoribosylglycinamide
2. L-Glutamate + Diphosphate + 5-Phospho-beta-D-ribosylamine <-> H2O + L-Glutamine + 5-Phospho-alpha-D-ribose 1-diphosphate
   amidophosphoribosyltransferase (EC 2.4.2.14): Arabidopsis thaliana ASE2 (Q9STG9), ASE3 (Q9T0J5); Escherichia coli purF (P0AG16); Glycine max PUR1 (P52418); Rattus norvegicus Ppat (P35433)
   inhibitors (-): 6-Diazo-5-oxo-L-norleucine; AMP; DAS734; GMP; IMP; NH4+; XMP
   cofactors: Mg2+
3. NADPH + O2 + Campesterol <-> H2O + NADP+ + 22alpha-Hydroxy-campesterol
   With NADH or NADPH as one donor, and incorporation of one atom of oxygen (EC 1.14.13): Arabidopsis thaliana CYP90B1 (O64989)
4. NADPH + O2 + Campestanol <-> H2O + NADP+ + 6-Deoxocathasterone
   With NADH or NADPH as one donor, and incorporation of one atom of oxygen (EC 1.14.13): Arabidopsis thaliana CYP90B1 (O64989)
5. H2O + Chlorophyll b <-> Phytol + Chlorophyllide b
   chlorophyllase (EC 3.1.1.14): Triticum aestivum
6. H+ + NADPH + O2 + Abietadienol <-> 2 H2O + NADP+ + Abietadienal
   abietadienol hydroxylase (EC 1.14.14.145): Pinus taeda CYP720B1 (Q50EK6)
7. Diphosphate + N-(5-Phospho-D-ribosyl)anthranilate <-> 5-Phospho-alpha-D-ribose 1-diphosphate + Anthranilate
   anthranilate phosphoribosyltransferase (EC 2.4.2.18): Saccharomyces cerevisiae TRP4 (P07285); Sulfolobus solfataricus
   cofactors: Mg2+
8. S-Adenosyl-L-methionine + (+)-6a-Hydroxymaackiain <-> S-Adenosyl-L-homocysteine + Pisatin
   (+)-6a-hydroxymaackiain 3-O-methyltransferase (EC 2.1.1.270): Glycyrrhiza echinata HI4'OMT (Q84KK6); Medicago truncatula HI4'OMT (Q29U70); Pisum sativum HMM1 (O24305), HMM2 (P0DH60)
9. Acetyl-CoA + Demethylphosphinothricin <-> Coenzyme A + N-Acetyldemethylphosphinothricin
   phosphinothricin acetyltransferase (EC 2.3.1.183): Streptomyces hygroscopicus bar (P16426)
10. Cl- + H+ + L-Tryptophan + O2 + FADH2 <-> 2 H2O + FAD + 7-Chloro-L-tryptophan
   tryptophan 7-halogenase (EC 1.14.19.9): Pseudomonas fluorescens prnA (P95480)
11. Acetyl-CoA + Leaf alcohol <-> Coenzyme A + (Z)-3-Hexen-1-ol acetate
   (Z)-3-hexen-1-ol acetyltransferase (EC 2.3.1.195): Arabidopsis thaliana CHAT (Q9SRQ2)
12. NAD+ + Chanoclavine-I <-> NADH + H+ + Chanoclavine-I aldehyde
   chanoclavine-I dehydrogenase (EC 1.1.1.332): Aspergillus fumigatus fgaDH (D3J0Z1)
13. Acetyl-CoA + Fumigaclavine B <-> Coenzyme A + Fumigaclavine A
   fumigaclavine B O-acetyltransferase (EC 2.3.1.205): Aspergillus fumigatus easN (Q4WZ64)
14. NAD+ + Phenyllactate <-> NADH + H+ + Phenylpyruvate
   L-lactate dehydrogenase (EC 1.1.1.27): Geobacillus stearothermophilus ldh (P00344)
   D-lactate dehydrogenase (EC 1.1.1.28): Lactobacillus delbrueckii subsp. bulgaricus ldhA (P26297); Lactobacillus pentosus P26298; Lactobacillus plantarum ldhD (Q88VJ2)
   With NAD(+) or NADP(+) as acceptor (EC 1.1.1): Clostridium sporogenes fldH (G9EZR6); Lactobacillus confusus P14295; Lactobacillus delbrueckii subsp. bulgaricus hdhA (Q48534)
   diiodophenylpyruvate reductase (EC 1.1.1.96): Bos taurus
15. NADP+ + Phenyllactate <-> H+ + NADPH + Phenylpyruvate
   D-lactate dehydrogenase (EC 1.1.1.28): Lactobacillus leichmannii; Leuconostoc mesenteroides
16. NAD+ + L-Homoserine <-> NADH + H+ + L-Aspartate 4-semialdehyde
17. NADP+ + L-Homoserine <-> H+ + NADPH + L-Aspartate 4-semialdehyde
   homoserine dehydrogenase (EC 1.1.1.3): Arabidopsis thaliana AKHSDH2 (O81852), AKHSDH1 (Q9SA18); Escherichia coli thrA (P00561); Saccharomyces cerevisiae
   activators (+): Alanine; Cysteine; Isoleucine; Serine; Valine
   inhibitors (-): Cysteine; L-Lysine; L-Threonine; Leucine; Threonine
18. ATP + L-Homoserine <-> ADP + O-Phospho-L-homoserine
   homoserine kinase (EC 2.7.1.39): Arabidopsis thaliana HSK (Q8L7R2); Escherichia coli thrB (P00547); Methanocaldococcus jannaschii thrB (Q58504)
   activators (+): K+; Mg2+
   inhibitors (-): 2-Amino-3-(phosphonoethyl)thiopropionate; 2-Amino-5-phosphonovalerate; L-Cysteine; L-Homoserine; L-Threonine; O-Phospho-L-serine
19. Succinyl-CoA + L-Homoserine <-> Coenzyme A + O-Succinyl-L-homoserine
   homoserine O-succinyltransferase (EC 2.3.1.46): Acinetobacter baylyi metXS (Q6FEQ3); Escherichia coli metAS (P07623); Haemophilus influenzae metXA (P45131)
   Acyltransferases (EC 2.3.1): Schizosaccharomyces pombe cys2 (Q10341)
20. Caffeoyl-CoA + Quinate <-> Coenzyme A + Chlorogenate
   shikimate O-hydroxycinnamoyltransferase (EC 2.3.1.133): Nicotiana tabacum HST (Q8GSM7)
21. CDPethanolamine + 1,2-Diacyl-sn-glycerol <-> CMP + Phosphatidylethanolamine
   ethanolaminephosphotransferase (EC 2.7.8.1): Bos taurus SELENOI (Q17QM4); Homo sapiens SELENOI (Q9C0D9), CEPT1 (Q9Y6K0); Saccharomyces cerevisiae CPT1 (P17898), EPT1 (P22140)
   activators (+): Phosphatidylcholine
   inhibitors (-): CDPcholine
   cofactors: Dioleoylphosphatidylcholine; Mg2+; Mn2+
22. NADP+ + Dihydrozeatin <-> H+ + NADPH + Zeatin
23. UDPxylose + Zeatin <-> UDP + O-beta-D-Xylosylzeatin
   zeatin O-beta-D-xylosyltransferase (EC 2.4.2.40): Phaseolus vulgaris ZOX1 (P56725)
24. NADP+ + (-)-Menthol <-> H+ + NADPH + (-)-Menthone
   With NAD(+) or NADP(+) as acceptor (EC 1.1.1): Arabidopsis thaliana SAG13 (Q9ZW18); Cochlearia officinalis TR (A7DY56)
25. L-Isoleucine + 2-Oxoglutarate <-> L-Glutamate + 3-Methyl-2-oxopentanoate
   branched-chain-amino-acid transaminase (EC 2.6.1.42): Arabidopsis thaliana BCAT3 (Q9M401); Methanococcus aeolicus ilvE (A6UWA0)
   cofactors: Pyridoxal phosphate
26. NAD+ + H2O + L-Isoleucine <-> NADH + H+ + NH3 + (S)-3-Methyl-2-oxopentanoate
27. L-Isoleucine + 2-Oxoglutarate <-> L-Glutamate + (S)-3-Methyl-2-oxopentanoate
   branched-chain-amino-acid transaminase (EC 2.6.1.42): Bacillus anthracis ilvE1 (Q81JD6); Bacillus cereus ilvE (Q84CY6); Bacillus subtilis ilvE (O31461), ilvK (P39576); Rattus norvegicus Bcat1 (P54690)
   activators (+): 1,4-Dithiothreitol
   cofactors: Pyridoxal phosphate
28. NAD+ + H2O + L-Isoleucine <-> NADH + H+ + NH3 + 3-Methyl-2-oxopentanoate
   phenylalanine dehydrogenase (EC 1.4.1.20): Bacillus badius pdh (Q59224); Lysinibacillus sphaericus pdh (P23307); Thermoactinomyces intermedius pdh (P22823)
   valine dehydrogenase (NADP+) (EC 1.4.1.8): Streptomyces fradiae vdh (P40176)
29. 2 L-Isoleucine + Retronecine <-> Senecionine
30. H2O + NADP+ + N6-(L-1,3-Dicarboxypropyl)-L-lysine <-> H+ + L-Glutamate + NADPH + L-2-Aminoadipate 6-semialdehyde
31. NAD+ + H2O + N6-(L-1,3-Dicarboxypropyl)-L-lysine <-> NADH + H+ + L-Glutamate + L-2-Aminoadipate 6-semialdehyde
   saccharopine dehydrogenase (NAD+, L-glutamate-forming) (EC 1.5.1.9): Arabidopsis thaliana LKR/SDH (Q9SMZ4); Glycine max; Oryza sativa; Sorghum bicolor
32. H2O + NADP+ + N6-(L-1,3-Dicarboxypropyl)-L-lysine <-> H+ + L-Lysine + NADPH + 2-Oxoglutarate
   saccharopine dehydrogenase (NADP+, L-lysine-forming) (EC 1.5.1.8): Arabidopsis thaliana LKR/SDH (Q9SMZ4); Glycine max; Homo sapiens AASS (Q9UDR5); Oryza sativa; Sorghum bicolor; Zea mays O04709
33. NAD+ + H2O + N6-(L-1,3-Dicarboxypropyl)-L-lysine <-> NADH + H+ + L-Lysine + 2-Oxoglutarate
   saccharopine dehydrogenase (NAD+, L-lysine-forming) (EC 1.5.1.7): Saccharomyces cerevisiae LYS1 (P38998)
   inhibitors (-): Glutarate; L-Leucine; N-Oxaloglycine; Oxaloacetate; Pyruvate
34. O2 + 2 Bilirubin <-> 2 H2O + 2 Biliverdin
   bilirubin oxidase (EC 1.3.3.5): Bacillus pumilus; Bacillus sp. HR03 cotA (B9W2C5); Halobacterium volcanii lccA (D4GPK6); Rattus norvegicus; Thermobaculum terrenum Tter_0532 (D1CEU4)
   laccase (EC 1.10.3.2): Lysobacter sp. T-15
   cofactors: Cu2+
35. NAD+ + Bilirubin <-> NADH + H+ + Biliverdin
   biliverdin reductase (EC 1.3.1.24): Cavia porcellus; Homo sapiens BLVRB (P30043), BLVRA (P53004); Rattus norvegicus Blvra (P46844); Salmo salar
36. 2 UDPglucuronate + Bilirubin <-> 2 UDP + Bilirubin beta-diglucuronide
   glucuronosyltransferase (EC 2.4.1.17): Homo sapiens UGT1A1 (P22309); Macaca mulatta Q95KM4
37. NADP+ + Bilirubin <-> H+ + NADPH + Biliverdin
   biliverdin reductase (EC 1.3.1.24): Homo sapiens BLVRB (P30043), BLVRA (P53004); Rattus norvegicus Blvra (P46844); Salmo salar
38. NADP+ + Shikimate <-> H+ + NADPH + 3-Dehydroshikimate
   shikimate dehydrogenase (EC 1.1.1.25): Arabidopsis thaliana EMB3004 (Q9SQT8); Aspergillus nidulans aromA (P07547); Escherichia coli aroE (P15770); Haemophilus influenzae aroE (P43876)
   quinate/shikimate dehydrogenase (EC 1.1.1.282): Escherichia coli ydiB (P0A6D5)
39. 4-Coumaroyl-CoA + Shikimate <-> Coenzyme A + 4-Coumaroylshikimate
   shikimate O-hydroxycinnamoyltransferase (EC 2.3.1.133): Nicotiana tabacum HST (Q8GSM7)
40. PQQ + Shikimate <-> PQQH2 + 3-Dehydroshikimate
41. ATP + Shikimate <-> ADP + Shikimate 3-phosphate
   shikimate kinase (EC 2.7.1.71): Aspergillus nidulans aromA (P07547); Erwinia chrysanthemi aroL (P10880); Escherichia coli aroL (P0A6E1); Helicobacter pylori aroK (P56073), Q5GA17; Methanocaldococcus jannaschii; Mycobacterium tuberculosis aroK (P9WPY3)
   inhibitors (-): 2,4,6-Trinitrobenzenesulfonic acid; 3-Methoxy-4-{[2-({2-methoxy-4-[(4-oxo-2-thioxo-1,3-thiazolidin-5-ylidene)methyl]phenoxy}methyl)benzyl]oxy}benzaldehyde; 5-Bromo-2-(5-{[1-(3,4-dichlorophenyl)-3,5-dioxo-4-pyrazolidinylidene]methyl}-2-furyl)benzoic acid; NaCl; Sodium sulfate; Urea
42. NAD+ + Shikimate <-> NADH + H+ + 3-Dehydroshikimate
   quinate/shikimate dehydrogenase (EC 1.1.1.282): Escherichia coli ydiB (P0A6D5)
43. Naringenin <-> Naringenin chalcone
   chalcone isomerase (EC 5.5.1.6): Medicago sativa CHI1 (P28012)
   enzyme (EC ): Medicago sativa
44. O2 + 2-Oxoglutarate + Naringenin <-> H2O + CO2 + Succinate + Apigenin
45. O2 + 2-Oxoglutarate + Naringenin <-> CO2 + Succinate + Dihydrokaempferol
46. H+ + NADPH + O2 + Naringenin <-> H2O + NADP+ + Eriodictyol
   geraniol 8-hydroxylase (EC 1.14.14.83): Catharanthus roseus CYP76B6 (Q8VWZ7)
47. NADP+ + Coenzyme A + Cinnamaldehyde <-> H+ + NADPH + Cinnamoyl-CoA
48. dTDP-4-amino-4,6-dideoxy-D-glucose + 2-Oxoglutarate <-> L-Glutamate + dTDP-4-dehydro-6-deoxy-D-glucose
   dTDP-4-amino-4,6-dideoxy-D-glucose transaminase (EC 2.6.1.33): Escherichia coli vioA (Q9XCW4); Shigella dysenteriae vioA (Q6U1I3)
   cofactors: Pyridoxal phosphate
49. NADP+ + dTDP-L-rhamnose <-> H+ + NADPH + dTDP-4-dehydro-beta-L-rhamnose
   dTDP-4-dehydrorhamnose reductase (EC 1.1.1.133): Aneurinibacillus thermoaerophilus rmlD (Q93F84); Salmonella typhimurium rfbD (P26392)
50. NAD+ + (+)-Borneol <-> NADH + H+ + (+)-Camphor
51. NAD+ + (R,R)-Butane-2,3-diol <-> NADH + H+ + (R)-Acetoin
   (R,R)-butanediol dehydrogenase (EC 1.1.1.4): Saccharomyces cerevisiae
52. H2O + Cephalosporin C <-> Acetate + Deacetylcephalosporin C
   beta-lactamase (EC 3.5.2.6): Bacillus cereus blaY (P00809)
53. H2O + O2 + Cephalosporin C <-> NH3 + H2O2 + 7-(5-Carboxyl-5-oxopentanyl)-aminocephalosporinate
54. (9Z)-(13S)-12,13-Epoxyoctadeca-9,11,15-trienoate <-> (15Z)-12-Oxophyto-10,15-dienoate
55. H+ + NADPH + O2 + (6aR,11aR)-3,9-Dihydroxypterocarpan <-> H2O + NADP+ + (6aS,11aS)-3,6a,9-Trihydroxypterocarpan
56. D-erythro-1-(Imidazol-4-yl)glycerol 3-phosphate <-> H2O + 3-(Imidazol-4-yl)-2-oxopropyl phosphate
57. L-Glutamate + 1-(5'-Phosphoribosyl)-5-amino-4-imidazolecarboxamide + D-erythro-1-(Imidazol-4-yl)glycerol 3-phosphate <-> L-Glutamine + N-(5'-Phospho-D-1'-ribulosylformimino)-5-amino-1-(5''-phospho-D-ribosyl)-4-imidazolecarboxamide
   Pentosyltransferases (EC 2.4.2): Saccharomyces cerevisiae HIS7 (P33734)
   Ammonia-lyases (EC 2.4.2 4.3.1): Thermotoga maritima hisF (Q9X0C6), hisH (Q9X0C8)
   inhibitors (-): L-Albizziine; Phosphoarabinitolyl-formimino-AICAR-phosphate; Phosphoribitolyl-formimino-AICAR-phosphate
58. NADP+ + Morphine <-> H+ + NADPH + Morphinone
   morphine 6-dehydrogenase (EC 1.1.1.218): Cavia porcellus
   inhibitors (-): Cadmium chloride; Phenylarsine oxide
59. NAD+ + Morphine <-> NADH + H+ + Morphinone
   morphine 6-dehydrogenase (EC 1.1.1.218): Cavia porcellus
   inhibitors (-): Cadmium chloride; Phenylarsine oxide
60. UDPglucose + Scopoletin <-> UDP + Scopolin
61. UDP-D-glucose + Scopoletin <-> UDP + Scopolin
62. S-Adenosyl-L-methionine + N6-(delta2-Isopentenyl)-adenine <-> 5'-Deoxy-5'-(methylthio)adenosine + Discadenine
63. H2O + Acceptor + N6-(delta2-Isopentenyl)-adenine <-> Adenine + Reduced acceptor + 3-Methylbut-2-enal
   cytokinin dehydrogenase (EC 1.5.99.12): Arabidopsis thaliana CKX1 (O22213), CKX4 (Q9FUJ2), CKX2 (Q9FUJ3), CKX3 (Q9LTS3)
64. H2O + 3-alpha(S)-Strictosidine <-> Tryptamine + Secologanin
65. H2O + 3-alpha(S)-Strictosidine <-> D-Glucose + Strictosidine aglycone
66. Cycloeucalenol <-> Obtusifoliol
67. NADP+ + 2'-Hydroxydihydrodaidzein <-> H+ + NADPH + 2'-Hydroxydaidzein
68. 3-Isopropylmalate <-> H2O + 2-Isopropylmaleate
   3-isopropylmalate dehydratase (EC 4.2.1.33): Methanocaldococcus jannaschii leuC (P81291), leuD (Q58673)
69. NAD+ + 3-Isopropylmalate <-> NADH + H+ + 3-Carboxy-4-methyl-2-oxopentanoate
70. H+ + NADPH + O2 + Anhydrotetracycline <-> H2O + NADP+ + 12-Dehydrotetracycline
71. (2S,3S)-3-Hydroxy-2-methylbutanoyl-CoA <-> H2O + 2-Methylbut-2-enoyl-CoA
   enoyl-CoA hydratase (EC 4.2.1.17): Homo sapiens ECHS1 (P30084)
72. NAD+ + (2S,3S)-3-Hydroxy-2-methylbutanoyl-CoA <-> NADH + H+ + 2-Methylacetoacetyl-CoA
   3-hydroxy-2-methylbutyryl-CoA dehydrogenase (EC 1.1.1.178): Rattus norvegicus
73. (R)-2,3-Dihydroxy-3-methylbutanoate <-> H2O + alpha-Ketovaline
74. NADP+ + (R)-2,3-Dihydroxy-3-methylbutanoate <-> H+ + NADPH + 3-Hydroxy-3-methyl-2-oxobutanoate
   ketol-acid reductoisomerase (EC 1.1.1.86): Escherichia coli ilvC (P05793)
   cofactors: Mg2+; Mn2+
75. 2-Oxoglutarate + N6-Acetyl-LL-2,6-diaminoheptanedioate <-> L-Glutamate + N-Acetyl-L-2-amino-6-oxopimelate
76. H2O + N6-Acetyl-LL-2,6-diaminoheptanedioate <-> Acetate + LL-2,6-Diaminoheptanedioate
77. 2 H2O + NADP+ + Stylopine <-> H+ + NADPH + O2 + (S)-Cheilanthifoline
78. S-Adenosyl-L-methionine + Stylopine <-> S-Adenosyl-L-homocysteine + (S)-cis-N-Methylstylopine
79. 2 H2O + NADP+ + Berbamunine <-> H+ + NADPH + O2 + (S)-N-Methylcoclaurine + (R)-N-Methylcoclaurine
80. NADP+ + 5,6,8,14-Tetradehydro-3,6-dimethoxy-17-methyl-morphinan-4,7-diol <-> H+ + NADPH + Salutaridine
81. Acetyl-CoA + 5,6,8,14-Tetradehydro-3,6-dimethoxy-17-methyl-morphinan-4,7-diol <-> Coenzyme A + 7-O-Acetylsalutaridinol
82. H+ + NADPH + O2 + Protopine <-> H2O + NADP+ + 6-Hydroxyprotopine
   protopine 6-monooxygenase (EC 1.14.14.98): Eschscholzia californica CYP82N2v2 (F2Z9C1)
83. H+ + NADPH + O2 + Dihydrochelirubine <-> H2O + NADP+ + 12-Hydroxydihydrochelirubine
84. Iridotrial <-> Deoxyloganin
85. O2 + 6-Deoxyerythronolide B <-> Erythronolide B
86. O2 + 2-Oxoglutarate + Proclavaminic acid <-> 2 H2O + CO2 + Succinate + Dihydroclavaminic acid
87. O2 + Erythromycin <-> H2O + Erythromycin E
88. S-Adenosyl-L-homocysteine + Erythromycin <-> S-Adenosyl-L-methionine + Erythromycin C
89. 2 S-Adenosyl-L-methionine + dTDP-3-amino-3,4,6-trideoxy-alpha-D-glucose <-> 2 S-Adenosyl-L-homocysteine + dTDP-3-dimethylamino-3,4,6-trideoxy-D-glucose
90. CTP + 2-C-Methyl-D-erythritol 4-phosphate <-> Diphosphate + 4-(Cytidine 5'-diphospho)-2-C-methyl-D-erythritol
   2-C-methyl-D-erythritol 4-phosphate cytidylyltransferase (EC 2.7.7.60): Arabidopsis thaliana; Escherichia coli ispD (Q46893), ispD (Q8FEJ5), ispD (Q8X7Y4)
   inhibitors (-): D-Erythritol 1-phosphate
   cofactors: Mg2+
91. NADP+ + 2-C-Methyl-D-erythritol 4-phosphate <-> H+ + NADPH + 1-Deoxy-D-xylulose 5-phosphate
   1-deoxy-D-xylulose-5-phosphate reductoisomerase (EC 1.1.1.267): Escherichia coli dxr (P45568)
   inhibitors (-): (4S,5R)-3-Oxo-4,5-dihydroxyhex-6-yl phosphate; 1,1,1-Trifluoro-1-deoxy-D-xylulose 5-phosphate; 1,1-Difluoro-1-deoxy-D-xylulose 5-phosphate
   cofactors: Co2+; CoCl2; Magnesium chloride; Mg2+; Mn2+; MnCl2
92. CTP + 1,2-Diacyl-sn-glycerol 3-phosphate <-> Diphosphate + CDP-1,2-diacylglycerol
   phosphatidate cytidylyltransferase (EC 2.7.7.41): Bacillus subtilis cdsA (O31752)
   activators (+): K+; Mg2+
93. S-Adenosyl-L-methionine + N-Acetyl-N6,N6,O-tridemethylpuromycin-5'-phosphate <-> S-Adenosyl-L-homocysteine + N-Acetyl-N6,O-didemethylpuromycin-5'-phosphate
94. NAD+ + sn-Glycerol 1-phosphate <-> Glycerone phosphate + NADH + H+
   sn-glycerol-1-phosphate dehydrogenase (EC 1.1.1.261): Aeropyrum pernix egsA (Q9YER2); Bacillus subtilis egsA (P94527); Methanothermobacter thermautotrophicus egsA (P72010)
   activators (+): K+
95. NADP+ + sn-Glycerol 1-phosphate <-> Glycerone phosphate + H+ + NADPH
   aldehyde reductase (EC 1.1.1.21): Homo sapiens AKR1B1 (P15121)
   alcohol dehydrogenase (NADP+) (EC 1.1.1.2): Homo sapiens AKR1A1 (P14550)
   sn-glycerol-1-phosphate dehydrogenase (EC 1.1.1.261): Aeropyrum pernix egsA (Q9YER2); Methanothermobacter thermautotrophicus egsA (P72010); Sulfolobus tokodaii egsA (P58460)
   activators (+): K+
96. O2 + 2-Oxoglutarate + Leucocyanidin <-> H2O + CO2 + Succinate + Taxifolin
97. H+ + NADPH + Leucocyanidin <-> H2O + NADP+ + (+)-Catechin
98. NADP+ + Leucocyanidin <-> H+ + NADPH + Taxifolin
99. S-Adenosyl-L-methionine + 3'-Demethylstaurosporine <-> S-Adenosyl-L-homocysteine + Staurosporine
100. S-Adenosyl-L-methionine + (-)-Jasmonic acid <-> S-Adenosyl-L-homocysteine + Methyl jasmonate
   jasmonate O-methyltransferase (EC 2.1.1.141): Arabidopsis thaliana JMT (Q9AR07)
101. NADP+ + 10-Deoxysarpagine <-> H+ + NADPH + Vellosimine
102. H+ + NADPH + O2 + 10-Deoxysarpagine <-> H2O + NADP+ + Sarpagine
103. Geissoschizine <-> Polyneuridine aldehyde
104. Ajmalicine <-> Serpentine
105. NADP+ + 17-O-Acetylnorajmaline <-> H+ + NADPH + 1,2-Dihydrovomilenine
106. H2O + 17-O-Acetylnorajmaline <-> Acetate + Norajmaline
107. Gibberellin A12 <-> Gibberellin A53
108. Gibberellin A12 <-> Gibberellin A14
109. dTDP-L-mycarose + Demethyllactenocin <-> dTDP + Demethylmacrocin
110. H+ + NADPH + O2 + 8,8a-Deoxyoleandolide <-> H2O + NADP+ + Oleandolide
111. dTDP-D-desosamine + 10-Deoxymethynolide <-> dTDP + YC-17
112. S-Adenosyl-L-methionine + Avermectin B1a aglycone <-> S-Adenosyl-L-homocysteine + Avermectin A1a aglycone
113. dTDP-L-oleandrose + Avermectin B1a aglycone <-> dTDP + Avermectin B1a monosaccharide
114. S-Adenosyl-L-methionine + Avermectin B1b aglycone <-> S-Adenosyl-L-homocysteine + Avermectin A1b aglycone
115. dTDP-L-oleandrose + Avermectin B1b aglycone <-> dTDP + Avermectin B1b monosaccharide
116. dTDP-L-oleandrose + Avermectin A1b monosaccharide <-> dTDP + Avermectin A1b
117. dTDP-L-oleandrose + Avermectin A1a aglycone <-> dTDP + Avermectin A1a monosaccharide
118. dTDP-L-oleandrose + Avermectin B1a monosaccharide <-> dTDP + Avermectin B1a
119. dTDP-L-oleandrose + Avermectin A1b aglycone <-> dTDP + Avermectin A1b monosaccharide
120. dTDP-L-oleandrose + Avermectin B1b monosaccharide <-> dTDP + Avermectin B1b
121. dTDP-L-oleandrose + Avermectin A1a monosaccharide <-> dTDP + Avermectin A1a
122. Erythromycin C + dTDP-L-megosamine <-> dTDP + Megalomicin A
123. UDPglucose + Cyanidin <-> UDP + Cyanidin 3-O-glucoside
124. UDP-D-glucose + Cyanidin <-> UDP + Cyanidin 3-O-glucoside
   Hexosyltransferases (EC 2.4.1): Medicago truncatula UGT78G1 (A6XNC6)
125. Cyanidin 3-O-(6-O-p-coumaroyl)glucoside <-> Cyanidin 3-O-(6-O-p-coumaroyl)glucoside-5-O-glucoside
126. S-Adenosyl-L-methionine + dTDP-3-amino-2,3,6-trideoxy-D-threo-hexopyranos-4-ulose <-> S-Adenosyl-L-homocysteine + dTDP-3-amino-2,3,6-trideoxy-C-methyl-D-erythro-hexopyranos-4-ulose
127. Pyridoxamine phosphate + 3,5-Dihydroxyphenylglyoxylate <-> Pyridoxal phosphate + 3,5-Dihydroxy-phenylglycine
128. Tetrangomycin <-> Tetrangulol
129. Tetrangomycin <-> Rabelomycin
130. Aquayamycin + dTDP-beta-L-rhodinose <-> dTDP + 100-2
131. 100-2 + dTDP-beta-L-rhodinose <-> dTDP + Urdamycin G
132. Urdamycinone B + dTDP-beta-L-rhodinose <-> dTDP + 100-1
133. Phenanthroviridone aglycon <-> Jadomycin B
134. S-Adenosyl-L-methionine + Nogalonic acid <-> H+ + S-Adenosyl-L-homocysteine + Nogalonic acid methyl ester
135. 12-Deoxyaklanonic acid <-> Aklanonic acid
136. S-Adenosyl-L-methionine + 4-Demethylpremithramycinone <-> H+ + S-Adenosyl-L-homocysteine + Premithramycinone
137. 2-Hydroxy-2,3-dihydrogenistein <-> H2O + Genistein
138. CO2 + 2-Acetolactate <-> 2 Pyruvate
   acetolactate synthase (EC 2.2.1.6): Arabidopsis thaliana ALS (P17597); Escherichia coli ilvM (P0ADG1), gcl (P0AEP7), ilvG (P0DP90); Lactococcus lactis subsp. lactis; Nicotiana tabacum ALS SURB (P09114), ALS SURA (P09342)
   inhibitors (-): L-Isoleucine; L-Leucine; L-Valine
   cofactors: FAD; Mg2+; Thiamine diphosphate
139. H2O + Squalene <-> Diplopterol
   squalene---hopene cyclase (EC 5.4.99.17): Alicyclobacillus acidocaldarius shc (P33247)
140. H2O + Squalene <-> Tetrahymanol
141. H+ + NADPH + O2 + Squalene <-> H2O + NADP+ + (S)-2,3-Epoxysqualene
   squalene monooxygenase (EC 1.14.14.17): Homo sapiens SQLE (Q14534); Rattus norvegicus Sqle (P52020); Saccharomyces cerevisiae ERG1 (P32476)
   inhibitors (-): N-Ethyl-N-(6-methoxy-6-methyl-2,4-heptadiynyl)-3-[((2-methylphenyl)dimethylsilyl)methoxy]benzylamine; NB-598; Terbinafine; Triton X-100
   cofactors: FAD
142. O2 + L-Ascorbate + 1-Aminocyclopropane-1-carboxylate <-> 2 H2O + CO2 + Cyanide + Ethylene + Dehydroascorbate
   aminocyclopropanecarboxylate oxidase (EC 1.14.17.4): Malus domestica Q00985; Persea americana ACO (P19464)
   activators (+): Hydrogencarbonate
   inhibitors (-): Borate
143. L-Ascorbate + Violaxanthin <-> H2O + L-Dehydroascorbate + Antheraxanthin
   violaxanthin de-epoxidase (EC 1.23.5.1): Mantoniella squamata; Spinacia oleracea VDE1 (Q9SM43); Triticum aestivum WVDE (Q9AU61)
   activators (+): 1,2-Diacyl-3-beta-D-galactosyl-sn-glycerol; 1,2-Dilinoleoyl-sn-glycero-3-phosphatidylethanolamine; 1,2-Dioleoyl-sn-glycero-3-phosphoethanolamine; Phosphatidylethanolamine
144. L-Ascorbate + Antheraxanthin <-> H2O + L-Dehydroascorbate + Zeaxanthin
   violaxanthin de-epoxidase (EC 1.23.5.1): Mantoniella squamata; Spinacia oleracea VDE1 (Q9SM43); Triticum aestivum WVDE (Q9AU61)
   activators (+): 1,2-Diacyl-3-beta-D-galactosyl-sn-glycerol
145. UDP-D-glucose + cis-Zeatin <-> UDP + O-beta-D-Glucopyranosyl-cis-zeatin
   cis-zeatin O-beta-D-glucosyltransferase (EC 2.4.1.215): Zea mays CISZOG2 (Q8RXA5), CISZOG1 (Q93XP7)
146. 2 NADP+ + (R)-Canadine <-> 2 H+ + 2 NADPH + Berberine
147. H+ + NADPH + 1-Hydroxy-2-methyl-2-butenyl 4-diphosphate <-> H2O + NADP+ + Isopentenyl diphosphate
148. UDP-D-xylose + Zeatin <-> UDP + O-beta-D-Xylosylzeatin
   trans-zeatin O-beta-D-glucosyltransferase (EC 2.4.1.203): Phaseolus lunatus
149. NADP+ + 8-[(1R,2R)-3-Oxo-2-{(Z)-pent-2-enyl}cyclopentyl]octanoate <-> H+ + NADPH + (15Z)-12-Oxophyto-10,15-dienoate
150. all-trans-Nonaprenyl diphosphate + 4-Hydroxybenzoate <-> Diphosphate + Nonaprenyl-4-hydroxybenzoate
151. (R)-2,3-Dihydroxy-3-methylpentanoate <-> H2O + (S)-3-Methyl-2-oxopentanoate
152. NADP+ + (R)-2,3-Dihydroxy-3-methylpentanoate <-> H+ + NADPH + (R)-3-Hydroxy-3-methyl-2-oxopentanoate
153. NAD+ + H2O + Citral <-> NADH + H+ + 3,7-Dimethylocta-2,6-dienoic acid
   aldehyde dehydrogenase (NAD+) (EC 1.2.1.3): Homo sapiens ALDH1A1 (P00352), ALDH2 (P05091), ALDH9A1 (P49189)
154. trans,trans-Farnesyl diphosphate + Protein cysteine <-> Diphosphate + S-Farnesyl protein
   protein farnesyltransferase (EC 2.5.1.58): Rattus norvegicus Fntb (Q02293), Fnta (Q04631)
   cofactors: Mg2+; Mn2+
155. Novobiocic acid + dTDP-L-noviose <-> dTDP + Desmethyldescarbamoylnovobiocin
   L-noviosyl transferase (EC 2.4.1.302): Streptomyces niveus novM (Q9L9F5)
156. Novobiocic acid + dTDP-5-dimethyl-L-lyxose <-> dTDP + Desmethyldescarbamoylnovobiocin
157. O2 + Hemoglobin <-> Oxyhemoglobin
158. Hemoglobin <-> Heme + Globin
159. 2 NAD+ + Coenzyme A + Mevalonate <-> 2 NADH + 2 H+ + 3-Hydroxy-3-methylglutaryl-CoA
   hydroxymethylglutaryl-CoA reductase (EC 1.1.1.88): Pseudomonas mevalonii mvaA (P13702)
   hydroxymethylglutaryl-CoA reductase (NADPH) (EC 1.1.1.34): Pseudomonas mevalonii
   inhibitors (-): 2-Hydroxybutyrate; 3-Hydroxy-3-methylglutarate; 3-Hydroxybutyrate; Acetoacetate; Lovastatin
160. NADP+ + (+)-Neomenthol <-> H+ + NADPH + (-)-Menthone
   With NAD(+) or NADP(+) as acceptor (EC 1.1.1): Arabidopsis thaliana At2g29150 (Q9ZW03); Cochlearia officinalis TR (A7DY56)
161. Coenzyme A + Citrate <-> H2O + Acetyl-CoA + Oxaloacetate
   homocitrate synthase (EC 2.3.3.14): Azotobacter vinelandii nifV (P05342); Saccharomyces cerevisiae LYS20 (P48570), LYS21 (Q12122)
   citrate (Si)-synthase (EC 2.3.3.1): Bos taurus CS (Q29RK1); Escherichia coli gltA (P0ABH7); Gallus gallus CS (P23007); Rattus norvegicus Cs (Q8VHF5); Saccharomyces cerevisiae CIT1 (P00890), CIT3 (P43635); Sus scrofa CS (P00889); Talaromyces trachyspermus; Teladorsagia circumcincta; Thermus thermophilus lys20 (O87198)
   citrate synthase (unknown stereospecificity) (EC 2.3.3.16): Acinetobacter calcoaceticus (subsp. anitratus) gltA (P20902); Arthrobacter sp. gltA (O34002); Azotobacter vinelandii; Bacillus subtilis citZ (P39120); Escherichia coli gltA (P0ABH7); Halobacterium volcanii citZ (D4GS06); Helicobacter pylori; Mycobacterium bovis; Mycobacterium smegmatis; Mycobacterium tuberculosis; Thermosulfidibacter takaii gltA (A0A0S3QTD0)
   citrate (Re)-synthase (EC 2.3.3.3): Clostridium kluyveri CKL_0973 (A5N6T4); Dehalococcoides mccartyi cbdbA1708 (P0DO96)
   activators (+): AMP; K+; KCl
   inhibitors (-): 2-Oxoglutarate; ADP; AMP; ATP; NADH; Propanoyl-CoA; Succinyl-CoA; p-Chloromercuribenzoate
   cofactors: Mn2+
162. ATP + Coenzyme A + Citrate <-> ADP + Phosphate + Acetyl-CoA + Oxaloacetate
   ATP citrate synthase (EC 2.3.3.8): Homo sapiens
163. Citrate <-> H2O + cis-Aconitate
   aconitate hydratase (EC 4.2.1.3): Bacillus cereus; Bos taurus; Escherichia coli acnA (P25516), acnB (P36683); Helicobacter pylori; Rattus norvegicus Aco1 (Q63270), Aco2 (Q9ER34); Sulfolobus acidocaldarius aceA (Q4J6V4), acnA (Q4J9H0); Trypanosoma brucei brucei ACO (Q9NJQ8)
   inhibitors (-): Fluorocitrate; Tricarballylate; trans-Aconitate
   cofactors: [4Fe-4S] cluster
164. ATP + H2O + Mg2+ + Protoporphyrin <-> ADP + Phosphate + 2 H+ + Magnesium protoporphyrin
   magnesium chelatase (EC 6.6.1.1): Synechocystis sp. chlI (P51634), chlD (P72772), chlH (P73020)
165. Fe2+ + Protoporphyrin <-> 2 H+ + Heme
   ferrochelatase (EC 4.99.1.1): Bos taurus FECH (P22600); Gallus gallus; Homo sapiens FECH (P22830); Pisum sativum; Rattus norvegicus; Xenopus laevis
   inhibitors (-): Zn2+
166. UTP + D-Glucose 1-phosphate <-> Diphosphate + UDPglucose
   UTP---glucose-1-phosphate uridylyltransferase (EC 2.7.7.9): Acer pseudoplatanus; Arabidopsis thaliana UGP2 (F4KGY8), UGP2 (Q9M9P3); Bos taurus UGP2 (Q07130); Cucumis melo Q19TV8; Escherichia coli; Felis silvestris catus; Homo sapiens UGP2 (Q16851); Hordeum vulgare Q43772; Oryctolagus cuniculus; Saccharomyces cerevisiae; Solanum tuberosum P19595; Sorghum bicolor
   UDP-N-acetylglucosamine diphosphorylase (EC 2.7.7.23): Escherichia coli glmU (P0ACC7); Sus scrofa
   glucose-1-phosphate cytidylyltransferase (EC 2.7.7.33): Salmonella typhi rfbF (Q8Z5I4)
   UTP-monosaccharide-1-phosphate uridylyltransferase (EC 2.7.7.64): Cucumis melo USP (Q0GZS3); Pisum sativum USP (Q5W915)
   activators (+): Glycerate 3-phosphate
   inhibitors (-): D-Galactose 1-phosphate; Phosphate; UDP; UDPgalactose
   cofactors: Mg2+
167. UTP + alpha-D-Glucose 1-phosphate <-> Diphosphate + UDP-D-glucose
   UTP---glucose-1-phosphate uridylyltransferase (EC 2.7.7.9): Arabidopsis thaliana UGP3 (F4IY62); Homo sapiens UGP2 (Q16851); Solanum tuberosum P19595
   UDP-N-acetylglucosamine diphosphorylase (EC 2.7.7.23): Arabidopsis thaliana
   inhibitors (-): UDP
   cofactors: Mg2+
168. Pelletierine <-> N-Methylpelletierine
169. Piperideine + Pelletierine <-> Anapheline
170. Violaxanthin <-> 9-cis-Violaxanthin
171. Violaxanthin <-> Neoxanthin
172. Violaxanthin <-> Capsorubin
173. Diphosphate + Phosphoribosyl-ATP <-> ATP + 5-Phospho-alpha-D-ribose 1-diphosphate
   ATP phosphoribosyltransferase (EC 2.4.2.17): Arabidopsis thaliana HISN1B (Q8GSJ1), HISN1A (Q9S762)
   inhibitors (-): L-Histidine; Triazolealanine
174. H2O + Phosphoribosyl-ATP <-> Diphosphate + Phosphoribosyl-AMP
175. S-Adenosyl-L-methionine + 3,4-Dihydroxy-trans-cinnamate <-> S-Adenosyl-L-homocysteine + Ferulate
176. ATP + Coenzyme A + 3,4-Dihydroxy-trans-cinnamate <-> Diphosphate + AMP + Caffeoyl-CoA
   4-coumarate---CoA ligase (EC 6.2.1.12): Arabidopsis thaliana 4CL1 (Q42524), 4CL2 (Q9S725), 4CL3 (Q9S777)
177. FAD + sn-Glycerol 3-phosphate <-> Glycerone phosphate + FADH2
178. NADP+ + sn-Glycerol 3-phosphate <-> Glycerone phosphate + H+ + NADPH
   trans-1,2-dihydrobenzene-1,2-diol dehydrogenase (EC 1.3.1.20): Macaca fuscata DHDH (Q7JK39)
   glycerol-3-phosphate dehydrogenase (NAD+) (EC 1.1.1.8): Homo sapiens GPD1 (P21695)
   glucose-6-phosphate dehydrogenase (EC 1.1.1.49): Archaeoglobus fulgidus gpsA (O29390)
179. sn-Glycerol 3-phosphate + Acyl-CoA <-> Coenzyme A + 1-Acyl-sn-glycerol 3-phosphate
180. O2 + sn-Glycerol 3-phosphate <-> Glycerone phosphate + H2O2
   glycerol-3-phosphate oxidase (EC 1.1.3.21): Enterococcus casseliflavus glpO (O86963); Enterococcus faecalis; Mycoplasma pneumoniae
   cofactors: FAD
181. NAD+ + sn-Glycerol 3-phosphate <-> Glycerone phosphate + NADH + H+
   glycerol-3-phosphate dehydrogenase (NAD+) (EC 1.1.1.8): Arabidopsis thaliana GLY1 (Q949Q0); Chlamydomonas reinhardtii CHLRE_12g511150v5 (A8IKS4); Eidolon helvum; Homo sapiens GPD1 (P21695); Leishmania mexicana GPD (P90551); Mus musculus Gpd1 (P13707); Oryctolagus cuniculus GPD1 (P08507); Plasmodium falciparum; Trypanosoma brucei Tb08.28L1.740;Tb927.8.3530 (Q57YW0); Ustilago maydis
   glycerol-3-phosphate dehydrogenase (EC 1.1.5.3): Saccharomyces cerevisiae GUT2 (P32191)
   inhibitors (-): Agaricic acid; Melarsen oxide; NaCl; Phosphate; Suramin
182. sn-Glycerol 3-phosphate + Acyl-CoA <-> Coenzyme A + 2-Acyl-sn-glycerol 3-phosphate
183. alpha-D-Glucose <-> beta-D-Glucose
   aldose 1-epimerase (EC 5.1.3.3): Escherichia coli galM (P0A9C3); Homo sapiens GALM (Q96C23); Lactococcus lactis subsp. lactis
184. alpha-D-Glucose + (Phosphate)n <-> alpha-D-Glucose 6-phosphate + (Phosphate)n
185. ATP + alpha-D-Glucose <-> alpha-D-Glucose 6-phosphate + ADP
   hexokinase (EC 2.7.1.1): Rattus norvegicus Hk1 (P05708), Hk2 (P27881), Hk3 (P27926); Saccharomyces cerevisiae
   glucokinase (EC 2.7.1.2): Rattus norvegicus; Saccharomyces cerevisiae
186. sn-3-O-(Geranylgeranyl)glycerol 1-phosphate + Geranylgeranyl diphosphate <-> Diphosphate + 2,3-Bis-O-(geranylgeranyl)glycerol 1-phosphate
187. 10-Formyltetrahydrofolate + 5'-Phosphoribosylglycinamide <-> 5,6,7,8-Tetrahydrofolate + 5'-Phosphoribosyl-N-formylglycinamide
   phosphoribosylglycinamide formyltransferase (EC 2.1.2.2): Escherichia coli purN (P08179)
   inhibitors (-): (6S)-N10-Formyltetrahydrofolate
188. 10-Formyltetrahydrofolate + 1-(5'-Phosphoribosyl)-5-amino-4-imidazolecarboxamide <-> 5,6,7,8-Tetrahydrofolate + 1-(5'-Phosphoribosyl)-5-formamido-4-imidazolecarboxamide
   phosphoribosylaminoimidazolecarboxamide formyltransferase (EC 2.1.2.3): Gallus gallus; Homo sapiens ATIC (P31939)
   inhibitors (-): BW1540; BW2315
189. 2 S-Adenosyl-L-methionine + Coumermic acid + dTDP-5-dimethyl-L-lyxose <-> 2 S-Adenosyl-L-homocysteine + 2 dTDP + Coumermycin D
190. 5alpha-Cholest-7-en-3beta-ol <-> 5alpha-Cholest-8-en-3beta-ol
191. H+ + NADPH + O2 + 5alpha-Cholest-7-en-3beta-ol <-> 2 H2O + NADP+ + Cholesta-5,7-dien-3beta-ol
192. Coenzyme A + ITP + Succinate <-> Phosphate + IDP + Succinyl-CoA
193. ITP + Oxaloacetate <-> Phosphoenolpyruvate + CO2 + IDP
   phosphoenolpyruvate carboxykinase (GTP) (EC 4.1.1.32): Ascaris suum PEPCK (Q05893); Cavia porcellus; Gallus gallus PCK1 (P05153), PCK2 (P21642); Mus musculus Pck1 (Q9Z2V4); Mycobacterium smegmatis pckG (Q9AGJ6); Ovis aries; Rana catesbeiana; Rattus norvegicus Pck1 (P07379); Sus scrofa
   phosphoenolpyruvate carboxykinase (ATP) (EC 4.1.1.49): Saccharomyces cerevisiae
   activators (+): 1,4-Dithiothreitol; Cd2+; Co2+; Fe2+; Mg2+; Mn2+; Zn2+
   inhibitors (-): (E)-Phosphoenol-2-ketobutyrate; (Z)-3-Bromo-phosphoenolpyruvate; (Z)-Phosphoenol-2-ketobutyrate; 2-Oxoglutarate; 2-Phosphoglycolate; D-Phospholactate; L-Phospholactate; Oxalate; alpha-(Dihydroxyphosphinylmethyl)acrylate
   cofactors: Co2+; Mg2+; Mn2+
194. (+)-Bornyl-diphosphate <-> Geranyl diphosphate
   bornyl diphosphate synthase (EC 5.5.1.8): Salvia officinalis O81192
   cofactors: Mg2+
195. UDP-L-rhamnose + Quercetin 3-O-glucoside <-> UDP + Rutin
196. H2O + Limonene-1,2-epoxide <-> Limonene-1,2-diol
197. (1R,4R)-Dihydrocarvone <-> (4R,7R)-4-Isopropenyl-7-methyl-2-oxo-oxepanone
198. NADP+ + Leucodelphinidin <-> H+ + NADPH + (+)-Dihydromyricetin
199. H+ + NADPH + Leucodelphinidin <-> H2O + NADP+ + (+)-Gallocatechin
200. ATP + L-Glutamate + tRNA(Glu) <-> Diphosphate + AMP + L-Glutamyl-tRNA(Glu)
   glutamate---tRNA ligase (EC 6.1.1.17): Bacillus subtilis gltX (P22250); Escherichia coli glnS (P00962), gltX (P04805); Saccharomyces cerevisiae GUS1 (P46655), MSE1 (P48525); Thermosynechococcus elongatus gltX (Q8DLI5); Thermus thermophilus gltX (P27000)
   Ligases forming aminoacyl-tRNA and related compounds (EC 6.1.1): Escherichia coli
   activators (+): Regulatory factor beta
   inhibitors (-): Glutamol-AMP
   cofactors: Zn2+
201. NAD+ + Farnesol <-> NADH + H+ + Farnesal
   alcohol dehydrogenase (EC 1.1.1.1): Arabidopsis thaliana ADH2 (Q96533); Homo sapiens ADH5 (P11766)
   cofactors: Zn2+
202. Isocitrate <-> H2O + cis-Aconitate
   aconitate hydratase (EC 4.2.1.3): Bacillus cereus; Escherichia coli acnA (P25516), acnB (P36683); Mycobacterium bovis; Mycobacterium smegmatis acnA (A0QX20); Mycobacterium tuberculosis; Trypanosoma brucei brucei ACO (Q9NJQ8)
   cofactors: [4Fe-4S] cluster
203. NAD+ + Isocitrate <-> NADH + H+ + CO2 + 2-Oxoglutarate
   isocitrate dehydrogenase (NAD+) (EC 1.1.1.41): Acetobacter peroxydans; Acrididae; Bifidobacterium longum; Bos taurus IDH3B (O77784), IDH3A (P41563), IDH3G (Q58CP0); Brassica napus; Columba sp.; Escherichia coli; Homo sapiens IDH3B (O43837), IDH3A (P50213), IDH3G (P51553); Hydrogenobacter thermophilus; Lucilia sericata; Oncorhynchus mykiss; Phycomyces blakesleeanus; Pisum sativum; Rattus norvegicus Idh3g (P41565), Idh3B (Q68FX0), Idh3a (Q99NA5); Rhodomicrobium vannielii Rvan_1989 (E3I1D3); Solanum tuberosum; Streptococcus suis; Sus scrofa IDH3G (P41566), IDH3A (P56471), IDH3B (P56472); Teladorsagia circumcincta; Xenopus laevis
   isocitrate dehydrogenase (NADP+) (EC 1.1.1.42): Acidithiobacillus thiooxidans; Escherichia coli icd (P08200); Streptomyces lividans; Sulfolobus solfataricus; Thermus thermophilus
   homoisocitrate dehydrogenase (EC 1.1.1.87): Thermus thermophilus
   activators (+): 2',3'-dideoxy-ADP; 2'-O-methyl-ADP; 2-NH2-ADP; 3',5'-Cyclic AMP; 3'-deoxy-ADP; 7-Deazaadenosine 5'-diphosphate; ADP; ADP-alpha-S; ADP-amide; ADP-beta-S; AMP; AMP-PNP; ATP; Ca2+; Citrate; D-ara-ADP; Tricarballylate; dADP
   inhibitors (-): ATP; Adenylyl imidodiphosphate; Formycin 5'-diphosphate; NADH; NADPH; Oxaloacetate; Sulfate; alpha-ADP
   cofactors: Cd2+; Mg2+; Mn2+; Na+
204. Isocitrate <-> Glyoxylate + Succinate
   isocitrate lyase (EC 4.1.3.1): Acinetobacter calcoaceticus aceA (P28467); Escherichia coli; Saccharomyces cerevisiae ICL1 (P28240); Zea mays
   cofactors: Mg2+
205. NADP+ + Isocitrate <-> H+ + NADPH + Oxalosuccinate
   isocitrate dehydrogenase (NADP+) (EC 1.1.1.42): Escherichia coli icd (P08200); Mycobacterium bovis icd (P65098); Mycobacterium smegmatis; Mycobacterium tuberculosis icd-1 (P9WKL1)
   cofactors: Mg2+
206. D-Fructose 1,6-bisphosphate <-> D-Glyceraldehyde 3-phosphate + Glycerone phosphate
   fructose-bisphosphate aldolase (EC 4.1.2.13): Anoxybacillus gonensis fba (A1YZ23); Arabidopsis thaliana FBA6 (Q9SJQ9); Bacillus methanolicus fbaP (I3DTM2), fbaC (I3EBM6); Bacillus subtilis fbaA (P13243); Bos taurus; Bubalus bubalis; Ceratitis capitata; Chara foetida; Cyanophora paradoxa; Cyprinus carpio; Drosophila melanogaster; Edwardsiella ictaluri fba (O52402); Entamoeba histolytica EHI_098570 (C4LXD7); Escherichia coli fbaA (P0AB71), kbaY (P0AB74); Euglena gracilis alp (Q42728), alc (Q42729); Galdieria sulphuraria; Giardia lamblia fba (O97447); Halothece sp. PCC 7418 K9YER0; Helix pomatia; Homo sapiens ALDOA (P04075), ALDOB (P05062), ALDOC (P09972); Lactococcus lactis subsp. cremoris fbaA (A2RN46); Lactococcus lactis subsp. lactis; Lampetra japonica P53445, P53446; Leishmania mexicana ald (Q9U5N6); Magnaporthe grisea 70-15 MGG_00223 (G4NDL4); Methanocaldococcus jannaschii aroA' (Q57843); Micrococcus aerogenes; Mus musculus Aldoc (P05063), Aldoa (P05064); Mycobacterium tuberculosis fba (P9WQA3); Oryctolagus cuniculus ALDOA (P00883), ALDOB (P79226); Pagrus major; Pisum sativum P46256, P46257, Q01516, Q01517; Plasmodium falciparum FBPA (P14223); Pyrococcus furiosus fba (P58314); Rattus norvegicus Aldoa (P05065), Aldoc (P09117); Ricinus communis; Saccharomyces cerevisiae FBA1 (P14540); Scomber japonicus; Spermophilus lateralis; Spinacia oleracea P16096, P29356; Staphylococcus aureus; Sulfolobus solfataricus fbp (Q980K6); Sus scrofa; Synechocystis sp.; Thermococcus kodakaraensis fba (Q8J308); Thermoproteus tenax fba (P58315); Thermus aquaticus fba (Q9RHA2); Triticum aestivum ald (Q8VWM9); Trypanosoma brucei ALD (P07752), Tb10.70.1370 (Q38B42); Ustilago maydis; Vigna radiata; Zea mays P08440
   tagatose-bisphosphate aldolase (EC 4.1.2.40): Escherichia coli Q1R438; Lactococcus lactis subsp. cremoris Q02VC1
   activators (+): Citrate; Co2+; Mg2+
   inhibitors (-): 1-Hydroxy-2-naphthaldehyde 6-phosphate; 2,5-Anhydro-D-glucitol 1,6-bisphosphate; ADP; AMP; ATP; Ca2+; D-Fructose 2,6-bisphosphate; D-Tagatose 1,6-bisphosphate; Diphosphate; Erythrose-4-phosphate; Ethylenediaminetetraacetic acid; Magnesium chloride; Naphthyl 2,6-bisphosphate; Oxidized glutathione; Phosphate; Phosphoglycoloamidoxime; Phosphoglycolohydrazide; Phosphoglycolohydroxamate; Phosphoglycolosulfamate
   cofactors: Co2+; Zn2+
207. S-Adenosyl-L-methionine + (S)-3'-Hydroxycoclaurine <-> S-Adenosyl-L-homocysteine + (S)-Norreticuline
208. Aphidicolan-16beta-ol <-> Aphidicolin